Peptidoglycan biosynthesis in Buchnera aphidicola subsp. Acyrthosiphon pisum (strain APS) (Acyrthosiphon pisum symbiotic bacterium)

Class: Cell wall biogenesis

Member: Peptidoglycan D,D-transpeptidase FtsI, gene ftsI (BU222), UniProt P57317, EC 3.4.16.4
  Preferential cleavage: (Ac)2-L-Lys-D-Ala-|-D-Ala. Also transpeptidation of peptidyl-alanyl moieties that are N-acyl substituents of D-alanine.
  Location: Cell inner membrane; Single-pass membrane protein
  Evidence for the pathway: by sequence model
Member: Probable peptidoglycan glycosyltransferase FtsW, gene ftsW (BU217), UniProt P57312, EC 2.4.99.28
  [GlcNAc-(1->4)-Mur2Ac(oyl-L-Ala-gamma-D-Glu-L-Lys-D-Ala-D-Ala)](n)-di-trans,octa-cis-undecaprenyl diphosphate + beta-D-GlcNAc-(1->4)-Mur2Ac(oyl-L-Ala-gamma-D-Glu-L-Lys-D-Ala-D-Ala)-di-trans,octa-cis-undecaprenyl diphosphate = [GlcNAc-(1->4)-Mur2Ac(oyl-L-Ala-gamma-D-Glu-L-Lys-D-Ala-D-Ala)](n+1)-di-trans,octa-cis-undecaprenyl diphosphate + di-trans,octa-cis-undecaprenyl diphosphate + H(+) [RHEA:23708]
  Location: Cell inner membrane; Multi-pass membrane protein
  Evidence for the pathway: by sequence model
Member: Phospho-N-acetylmuramoyl-pentapeptide-transferase, gene mraY (BU219), UniProt P57314, EC 2.7.8.13
  UDP-N-acetyl-alpha-D-muramoyl-L-alanyl-gamma-D-glutamyl-meso-2,6-diaminopimeloyl-D-alanyl-D-alanine + di-trans,octa-cis-undecaprenyl phosphate = di-trans,octa-cis-undecaprenyl diphospho-N-acetyl-alpha-D-muramoyl-L-alanyl-D-glutamyl-meso-2,6-diaminopimeloyl-D-alanyl-D-alanine + UMP [RHEA:28386]
  Cofactors: Mg(2+)
  Location: Cell inner membrane; Multi-pass membrane protein
  Function: Catalyzes the initial step of the lipid cycle reactions in the biosynthesis of the cell wall peptidoglycan: transfers peptidoglycan precursor phospho-MurNAc-pentapeptide from UDP-MurNAc-pentapeptide onto the lipid carrier undecaprenyl phosphate, yielding undecaprenyl-pyrophosphoryl-MurNAc-pentapeptide, known as lipid I.
  Evidence for the pathway: by sequence model
Member: Penicillin-binding protein 1B, gene mrcB (BU200), UniProt P57296, EC 2.4.99.28, 3.4.16.4
  [GlcNAc-(1->4)-Mur2Ac(oyl-L-Ala-gamma-D-Glu-L-Lys-D-Ala-D-Ala)](n)-di-trans,octa-cis-undecaprenyl diphosphate + beta-D-GlcNAc-(1->4)-Mur2Ac(oyl-L-Ala-gamma-D-Glu-L-Lys-D-Ala-D-Ala)-di-trans,octa-cis-undecaprenyl diphosphate = [GlcNAc-(1->4)-Mur2Ac(oyl-L-Ala-gamma-D-Glu-L-Lys-D-Ala-D-Ala)](n+1)-di-trans,octa-cis-undecaprenyl diphosphate + di-trans,octa-cis-undecaprenyl diphosphate + H(+) [RHEA:23708]
  Preferential cleavage: (Ac)2-L-Lys-D-Ala-|-D-Ala. Also transpeptidation of peptidyl-alanyl moieties that are N-acyl substituents of D-alanine.
  Location: Cell membrane; Single-pass type II membrane protein
  Function: Cell wall formation. Synthesis of cross-linked peptidoglycan from the lipid intermediates. The enzyme has a penicillin-insensitive transglycosylase N-terminal domain (formation of linear glycan strands) and a penicillin-sensitive transpeptidase C-terminal domain (cross-linking of the peptide subunits) (By similarity).
Member: UDP-N-acetylglucosamine 1-carboxyvinyltransferase, gene murA (BU386), UniProt P57466, EC 2.5.1.7
  phosphoenolpyruvate + UDP-N-acetyl-alpha-D-glucosamine = UDP-N-acetyl-3-O-(1-carboxyvinyl)-alpha-D-glucosamine + phosphate [RHEA:18681]
  Location: Cytoplasm
  Evidence for the pathway: by sequence model
Member: UDP-N-acetylenolpyruvoylglucosamine reductase, gene murB (BU045), UniProt P57153, EC 1.3.1.98
  UDP-N-acetyl-alpha-D-muramate + NADP(+) = UDP-N-acetyl-3-O-(1-carboxyvinyl)-alpha-D-glucosamine + NADPH + H(+) [RHEA:12248]
  Cofactors: FAD
  Location: Cytoplasm
  Function: Cell wall formation.
Member: UDP-N-acetylmuramate--L-alanine ligase, gene murC (BU215), UniProt P57310, EC 6.3.2.8
  UDP-N-acetyl-alpha-D-muramate + L-alanine + ATP = UDP-N-acetyl-alpha-D-muramoyl-L-alanine + ADP + phosphate + H(+) [RHEA:23372]
  Location: Cytoplasm
  Evidence for the pathway: by sequence model
Member: UDP-N-acetylmuramoylalanine--D-glutamate ligase, gene murD (BU218), UniProt P57313, EC 6.3.2.9
  UDP-N-acetyl-alpha-D-muramoyl-L-alanine + D-glutamate + ATP = UDP-N-acetyl-alpha-D-muramoyl-L-alanyl-D-glutamate + ADP + phosphate + H(+) [RHEA:16429]
  Location: Cytoplasm
  Function: Cell wall formation. Catalyzes the addition of glutamate to the nucleotide precursor UDP-N-acetylmuramoyl-L-alanine (UMA).
Member: UDP-N-acetylmuramoyl-L-alanyl-D-glutamate--2,6-diaminopimelate ligase, gene murE (BU221), UniProt P57316, EC 6.3.2.13
  UDP-N-acetyl-alpha-D-muramoyl-L-alanyl-D-glutamate + meso-2,6-diaminopimelate + ATP = UDP-N-acetyl-alpha-D-muramoyl-L-alanyl-gamma-D-glutamyl-meso-2,6-diaminopimelate + ADP + phosphate + H(+) [RHEA:23676]
  Cofactors: Mg(2+)
  Location: Cytoplasm
  Evidence for the pathway: by sequence model
Member: UDP-N-acetylmuramoyl-tripeptide--D-alanyl-D-alanine ligase, gene murF (BU220), UniProt P57315, EC 6.3.2.10
  D-alanyl-D-alanine + UDP-N-acetyl-alpha-D-muramoyl-L-alanyl-gamma-D-glutamyl-meso-2,6-diaminopimelate + ATP = UDP-N-acetyl-alpha-D-muramoyl-L-alanyl-gamma-D-glutamyl-meso-2,6-diaminopimeloyl-D-alanyl-D-alanine + ADP + phosphate + H(+) [RHEA:28374]
  Location: Cytoplasm
  Evidence for the pathway: by sequence model
Member: UDP-N-acetylglucosamine--N-acetylmuramyl-(pentapeptide) pyrophosphoryl-undecaprenol N-acetylglucosamine transferase, gene murG (BU216), UniProt P57311, EC 2.4.1.227
  di-trans,octa-cis-undecaprenyl diphospho-N-acetyl-alpha-D-muramoyl-L-alanyl-D-glutamyl-meso-2,6-diaminopimeloyl-D-alanyl-D-alanine + UDP-N-acetyl-alpha-D-glucosamine = di-trans,octa-cis-undecaprenyl diphospho-[N-acetyl-alpha-D-glucosaminyl-(1->4)]-N-acetyl-alpha-D-muramoyl-L-alanyl-D-glutamyl-meso-2,6-diaminopimeloyl-D-alanyl-D-alanine + UDP + H(+) [RHEA:31227]
  Location: Cell inner membrane; Peripheral membrane protein; Cytoplasmic side
  Function: Cell wall formation. Catalyzes the transfer of a GlcNAc subunit on undecaprenyl-pyrophosphoryl-MurNAc-pentapeptide (lipid intermediate I) to form undecaprenyl-pyrophosphoryl-MurNAc-(pentapeptide)GlcNAc (lipid intermediate II).
  Evidence for the pathway: by sequence model
Member: Glutamate racemase, gene murI (BU554), UniProt P57619, EC 5.1.1.3
  L-glutamate = D-glutamate [RHEA:12813]
  Evidence for the pathway: by sequence model
Member: Probable lipid II flippase MurJ, gene murJ (BU333), UniProt P57415
  Location: Cell inner membrane; Multi-pass membrane protein
  Function: Involved in peptidoglycan biosynthesis. Transports lipid-linked peptidoglycan precursors from the inner to the outer leaflet of the cytoplasmic membrane.
  Evidence for the pathway: by sequence model
